MNXR180863: 1-acylglycerophosphoethanolamine O-acyltransferase (18:0/18:4(5Z,9Z,12Z,15Z))

Reaction: Coniferonyl-coa + L-2-Lysophosphatidylethanolamine = Phosphatidylethanolamine (18:0/18:4(5Z,9Z,12Z,15Z)) + CoA
Not balanced or not checked.

The same reaction in each source database:
- ModelSEED rxn35145 (1-acylglycerophosphoethanolamine O-acyltransferase (18:0/18:4(5Z,9Z,12Z,15Z)); R_1AGPEAT1801845Z9Z12Z15Z): L-2-Lysophosphatidylethanolamine + coniferonyl-coa = CoA + phosphatidylethanolamine (18:0/18:4(5Z,9Z,12Z,15Z))
